Organisms with evidence: Arabidopsis thaliana, Avena sativa
Source: MetaCyc

Steps:
1. chlorophyllide a + oxygen + NADPH + H+ => 71-hydroxychlorophyllide a + H2O + NADP+ (EC 1.13.12.14)
   enzyme: chlorophyllide-a:oxygen 7-oxidoreductase [Arabidopsis thaliana], encoded by CAO (At1g44446); located in thylakoid membrane, chloroplast inner membrane
   follows step 7
2. 71-hydroxychlorophyllide a + oxygen + NADPH + H+ => 71-dihydroxychlorophyllide a + H2O + NADP+ (EC 1.13.12.14)
   enzyme: chlorophyllide b reductase [Arabidopsis thaliana], encoded by NOL (At5g04900); located in chloroplast
   enzyme: 7-hydroxychlorophyllide a  oxygenase [Arabidopsis thaliana], encoded by CAO (At1g44446); located in thylakoid membrane, chloroplast inner membrane
3. 71-dihydroxychlorophyllide a => chlorophyllide b + H2O (spontaneous)
   enzyme: Chlorophyllide a oxygenase, chloroplastic [Arabidopsis thaliana], encoded by CAO (At1g44446); located in thylakoid membrane, chloroplast inner membrane
4. chlorophyllide b + phytyl diphosphate + 2 H+ => chlorophyll b + diphosphate (EC 2.5.1.62)
   enzyme: chlorophyllide-b:phytyl-diphosphate phytyltransferase [Arabidopsis thaliana], encoded by CHLG (At3g51820)
5. chlorophyll b + NAD(P)H => 71-hydroxychlorophyll a + NAD(P)+ (EC 1.1.1.294)
   enzyme: chlorophyll b reductase [Arabidopsis thaliana], encoded by NOL (At5g04900); located in chloroplast
   enzyme: chlorophyll(ide) b reductase, gene not recorded
   enzyme: chlorophyll b reductase [Arabidopsis thaliana], encoded by NYC1 (At4g13250)
6. 71-hydroxychlorophyll a + 2 reduced ferredoxin [iron-sulfur] cluster + 2 H+ => chlorophyll a + 2 oxidized ferredoxin [iron-sulfur] cluster + H2O (EC 1.17.7.2)
   enzyme: hydroxy-chlorophyll(ide) a reductase, gene not recorded
   enzyme: 71-hydroxychlorophyll a reductase [Arabidopsis thaliana], encoded by HCAR (At1g04620); cofactors: FAD, an iron-sulfur cluster; located in chloroplast
7. chlorophyll a + diphosphate <=> chlorophyllide a + phytyl diphosphate + H+ (EC 2.5.1.62)
   enzyme: chlorophyll synthetase [Avena sativa], encoded by CHLG (Q9M3W5)
   enzyme: chlorophyllide-a:phytyl-diphosphate phytyltransferase [Arabidopsis thaliana], encoded by CHLG (At3g51820)

Genes (5): CAO, NOL, CHLG, NYC1, HCAR

Pathway name: chlorophyll cycle

Identifier: PWY-5068
Synonyms: chlorophyll b biosynthesis
Pathway class: Chlorophyll a Biosynthesis
Linked pathways: chlorophyll a -> chlorophyll a degradation I; phytyl diphosphate -> phytyl diphosphate biosynthesis; chlorophyllide a -> 3,8-divinyl-chlorophyllide a biosynthesis I (aerobic, light-dependent)
Expected taxonomic range: Cyanobacteriota; Euglenozoa; Viridiplantae
